Folate decomposition and damage repair
Toward a better understanding of folate metabolism in health and disease. Yuxiang Zheng, et al. J Exp Med. 2019 Feb 4;216(2):253-266. PMC6363433, Figure 2

Folate decomposition and damage repair. (A) Chemical pathway of THF decomposition. (B) Cellular enzymatic systems for folate damage repair.

Automatic matches of the figure's words to Homo sapiens gene names (unchecked): SHMT1, MTHFS, QDPR, DHFR, ATIC
